MNXR173136: cellobiose:phosphate alpha-D-glucosyltransferase

Reaction: alpha-D-glucose (MNXM1105027) + alpha-D-glucose 1-phosphate (MNXM1364214) = alpha-cellobiose (MNXM726889) + phosphate (MNXM9)
Mass and charge balanced.
Compounds:
- alpha-D-glucose (MNXM1105027; chebi:17925), C6H12O6, charge 0, SMILES OC[C@H]1O[C@H](O)[C@H](O)[C@@H](O)[C@@H]1O
- alpha-D-glucose 1-phosphate (MNXM1364214; chebi:58601), C6H11O9P, charge -2, SMILES O=P([O-])([O-])O[C@H]1O[C@H](CO)[C@@H](O)[C@H](O)[C@H]1O
- alpha-cellobiose (MNXM726889; chebi:28676), C12H22O11, charge 0, SMILES OC[C@H]1O[C@@H](O[C@H]2[C@H](O)[C@@H](O)[C@@H](O)O[C@@H]2CO)[C@H](O)[C@@H](O)[C@@H]1O
- phosphate (MNXM9; chebi:43474), HO4P, charge -2, SMILES [H]OP(=O)([O-])[O-]
EC numbers: 2.4.1.20 (cellobiose phosphorylase)

The same reaction in each source database:
- ModelSEED rxn15097 (cellobiose:phosphate alpha-D-glucosyltransferase; R00952): Phosphate + alpha-Cellobiose = Glucose-1-phosphate + alpha-D-Glucose
